MIR196B (Homo sapiens): relations recorded in Comparative Toxicogenomics Database

MIR196B is affected by 17beta-estradiol [PMID 22950660]; 5-aza-2'-deoxycytidine [PMID 27570640]; Arsenic [PMID 27506416]; Copper [PMID 27506416]; FREE Fe [PMID 27506416]; Iron [PMID 27506416]; Silver [PMID 26551752]; Tin [PMID 27506416]; Zinc deficiency [PMID 27506416]; antimony(0) [PMID 27506416]; arsenite(3-) [PMID 22728250]; benzo[a]pyrene [PMID 27901495]; doxorubicin [PMID 27570640]; etoposide [PMID 27570640]; hydrogen peroxide [PMID 26339600]; lead(0) [PMID 27506416]; methylmercury chloride [PMID 23903816]; mibolerone [PMID 25846647]; molybdenum atom [PMID 27506416]; nickel atom [PMID 27506416]; progesterone [PMID 22950660]; sodium arsenite [PMID 28972549, 29207610]; topotecan [PMID 27570640]; trichostatin A [PMID 27570640].